# Malonyl-CoA decarboxylase, mitochondrial (MLYCD, UniProt O95822)

Organism: Homo sapiens
EC: 4.1.1.9

## Function
Catalyzes the conversion of malonyl-CoA to acetyl-CoA. In the fatty acid biosynthesis MCD selectively removes malonyl-CoA and thus assures that methyl-malonyl-CoA is the only chain elongating substrate for fatty acid synthase and that fatty acids with multiple methyl side chains are produced. In peroxisomes it may be involved in degrading intraperoxisomal malonyl-CoA, which is generated by the peroxisomal beta-oxidation of odd chain-length dicarboxylic fatty acids.

## Reactions catalysed
Malonyl-CoA => Acetyl-CoA + Carbon dioxide